12 reactions in ModelSEED biochemistry, ordered through shared intermediates.

1. rxn42928 | unnamed reaction | Pyruvate + H+ + (E)-oct-2-enal => CO2 + (S)-3-acetyloctanal
2. rxn41676 | unnamed reaction | L-Amino-Acids + (S)-3-acetyloctanal <=> H2O + H+ + 2-Oxo acid + 2-methyl-3-pentyl-4,5-dihydro-3H-pyrrole
3. rxn43921 | unnamed reaction | O2 + 2-methyl-3-pentyl-4,5-dihydro-3H-pyrrole => H2O2 + 2-methyl-3-pentyl-1H-pyrrole | EC 1.4.3.-
4. rxn47199 | unnamed reaction | ATP + 4-methoxy-2,2'-bipyrrole-5-carbaldehyde + 2-methyl-3-pentyl-1H-pyrrole => ADP + Phosphate + H+ + prodigiosin
5. rxn46596 | unnamed reaction | Malonyl-CoA + ACP <=> CoA | EC 2.3.1.39
6. rxn47414 | unnamed reaction | ATP + L-Proline + ACP <=> PPi + AMP + PigG-L-proline
7. rxn44699 | unnamed reaction | 2 ETF-Oxidized + PigG-L-proline <=> H+ + 2 ETF-Reduced + PigG-pyrrole-2-carboxylate
8. rxn44373 | unnamed reaction | PigG-pyrrole-2-carboxylate <=> PigJ-pyrrole-2-carboxylate
9. rxn42099 | unnamed reaction | Malonyl-acyl-carrierprotein- + PigJ-pyrrole-2-carboxylate <=> CO2 + ACP + PigH-3-oxo-3-1H-pyrrol-2-yl-propanoate
10. rxn45655 | unnamed reaction | L-Serine + PigH-3-oxo-3-1H-pyrrol-2-yl-propanoate <=> H2O + CO2 + ACP + 4-hydroxy-2,2'-bipyrrole-5-methanol
11. rxn43530 | unnamed reaction | NAD-P-OR-NOP + 4-hydroxy-2,2'-bipyrrole-5-methanol <=> H+ + NADH-P-OR-NOP + 4-hydroxy-2,2'-bipyrrole-5-carbaldehyde
12. rxn41254 | unnamed reaction | S-Adenosyl-L-methionine + 4-hydroxy-2,2'-bipyrrole-5-carbaldehyde <=> S-Adenosyl-homocysteine + H+ + 4-methoxy-2,2'-bipyrrole-5-carbaldehyde

The MetaCyc pathway above is prodigiosin biosynthesis.
Classes: Antibiotic Biosynthesis; Secondary Metabolite Biosynthesis